Reaction: O2 + 3-Chloro-4-methoxybenzyl alcohol <-> H2O2 + 3-Chloro-4-methoxybenzaldehyde (SABIO-RK)
MetaNetX Reaction: MNXR129589

Pleurotus eryngii: aryl-alcohol oxidase (EC 1.1.3.7).
  - O2 + 3-Chloro-4-methoxybenzyl alcohol => H2O2 + 3-Chloro-4-methoxybenzaldehyde; rate law Michaelis-Menten; recombinant; pH 6, 24 °C; kcat 46 ± 1 s^-1, Km(3-Chloro-4-methoxybenzyl alcohol) 1.4e-05 ± 1e-06 M, concentration(3-Chloro-4-methoxybenzyl alcohol) 0 to 0.008 M, kcat/Km(3-Chloro-4-methoxybenzyl alcohol) 4.086e+06 ± 2e+05 M^-1 s^-1
Also curated for: Pleurotus eryngii EC 1.1.3.7 aryl-alcohol oxidase (PMID 15813702).